microRNA: hsa-miR-4707-3p
Species: Mus musculus
Database: miRTarBase
Content: experimentally tested microRNA to target interactions; genes are those of the organism named

Weak evidence from HITS-CLIP聽, PMID 24038734 (1):
- Tmem127 (transmembrane protein 127)
